Azasetron
KEGG drug group DG01521

Class
Gastrointestinal agent
DG01489 5-HT3-receptor antagonist
DG01762 Antiemetic

Members
Azasetron (INN)  Azasetron hydrochloride (JAN)
